Equation: 3-hydroxybenzoate + NADPH + O2 + H(+) = 3,4-dihydroxybenzoate + NADP(+) + H2O
Left side:
- 3-hydroxybenzoate: CHEBI:16193; formula C7H5O3, charge -1; SMILES O=C([O-])c1cccc(O)c1
- NADPH [NADPH(4−)]: CHEBI:57783; formula C21H26N7O17P3, charge -4; SMILES NC(=O)C1=CN([C@@H]2O[C@H](COP(=O)([O-])OP(=O)([O-])OC[C@H]3O[C@@H](n4cnc5c(N)ncnc54)[C@H](OP(=O)([O-])[O-])[C@@H]3O)[C@@H](O)[C@H]2O)C=CC1
- O2 [dioxygen]: CHEBI:15379; formula O2, charge 0; SMILES O=O
- H(+) [hydron]: CHEBI:15378; formula H, charge 1; SMILES [H+]
Right side:
- 3,4-dihydroxybenzoate: CHEBI:36241; formula C7H5O4, charge -1; SMILES O=C([O-])c1ccc(O)c(O)c1
- NADP(+) [NADP(3−)]: CHEBI:58349; formula C21H25N7O17P3, charge -3; SMILES NC(=O)c1ccc[n+]([C@@H]2O[C@H](COP(=O)([O-])OP(=O)([O-])OC[C@H]3O[C@@H](n4cnc5c(N)ncnc54)[C@H](OP(=O)([O-])[O-])[C@@H]3O)[C@@H](O)[C@H]2O)c1
- H2O [water]: CHEBI:15377; formula H2O, charge 0; SMILES O
Reaction SMILES (left to right): O=C([O-])C1=CC(O)=CC=C1.NC(=O)C1=CN([C@@H]2O[C@H](COP(=O)([O-])OP(=O)([O-])OC[C@H]3O[C@@H](N4C=NC5=C4N=CN=C5N)[C@H](OP(=O)([O-])[O-])[C@@H]3O)[C@@H](O)[C@H]2O)C=CC1.O=O.[H+]>>O=C([O-])C1=CC(O)=C(O)C=C1.NC(=O)C1=CC=C[N+]([C@@H]2O[C@H](COP(=O)([O-])OP(=O)([O-])OC[C@H]3O[C@@H](N4C=NC5=C4N=CN=C5N)[C@H](OP(=O)([O-])[O-])[C@@H]3O)[C@@H](O)[C@H]2O)=C1.[H]O[H]
Status: approved, chemically balanced.

Enzymes curated in Swiss-Prot (1 proteins, 1 organisms):
- Comamonas testosteroni (Pseudomonas testosteroni): mobA (Q6SSJ6; experimental; PMID:18417078)

Literature: PMID:4148586, PMID:4390252

Enzyme classification: EC 1.14.13.23, 3-hydroxybenzoate 4-monooxygenase
Gene Ontology function: GO:0018668 3-hydroxybenzoate 4-monooxygenase activity
Cross-references: MetaCyc 3-HYDROXYBENZOATE-4-MONOOXYGENASE-RXN; KEGG R01628
Rhea entry RHEA:11480.
